Candidate Homo sapiens genes, from OCR of the figure and alias matching: VDR, IRS1, IGF1, GNAS, LEP, PPARG, NR0B2, INS, ADRB3, NPY, CCL2, MME, ADRB2, NPR3, NPPA, CRH, AGT, NPPB, NPR2, REN, AGTRAP, EDNRA, NR4A2, PTGS2, CYBA, PRSS8, EGFR

Caption: Graphical Interface for the KnowledgeNet of candidate genes for hypertension. The four larger ovals circle the clusters of genes in each of the primary blood pressure regulation pathways. Oval symbols are used for genes involved in monogenic disease, rectangular symbols for the rest. Red indicates that one or more population SNPs are classified as harmful at the molecular level. Italic red text indicates that one or more population SNPs with population frequency information are predicted to be deleterious. The length and color of the edges represent the strength of the link between pairs of genes. Red edges link genes sharing the same abstracts. Short edges link genes sharing a large number of biological keywords. Subsets of nodes can be highlighted by a number of criteria, such as membership of the same KEGG pathway, or homology, or SNP frequency.
Paper: SNPs3D: Candidate gene and SNP selection for association studies. Peng Yue, et al. BMC Bioinformatics. 2006;7:166-166. PMC1435944, Figure 6
Pathway figure: Graphical Interface for the KnowledgeNet of candidate genes for hypertension
